Curated chemical-gene interactions, Comparative Toxicogenomics Database
Organism: Rattus norvegicus

The compound results in increased expression of mRNA:
- Hmox1 (PMID 30450033)

Interactions in context:
- the compound inhibits the reaction [Methamphetamine results in increased expression of CASP3 protein modified form] (PMID 30450033)
- the compound inhibits the reaction [Thioacetamide results in increased expression of CASP3 protein] (PMID 35961375)
- the compound inhibits the reaction [Thioacetamide results in increased expression of CXCL8 protein] (PMID 35961375)
- the compound inhibits the reaction [[Thioacetamide co-treated with Galactosamine co-treated with Lipopolysaccharides] results in increased expression of EGFR mRNA] (PMID 36414212)
- the compound inhibits the reaction [[Thioacetamide co-treated with Galactosamine co-treated with Lipopolysaccharides] results in increased expression of EGFR protein] (PMID 36414212)
- the compound inhibits the reaction [[Thioacetamide co-treated with Galactosamine co-treated with Lipopolysaccharides] results in increased expression of GPT protein] (PMID 36414212)
- the compound inhibits the reaction [[Thioacetamide co-treated with Galactosamine co-treated with Lipopolysaccharides] results in increased expression of HP protein] (PMID 36414212)
- the compound inhibits the reaction [Methamphetamine results in increased expression of IL1B protein] (PMID 30450033)
- the compound inhibits the reaction [Methamphetamine results in increased expression of IL6 protein] (PMID 30450033)
- the compound inhibits the reaction [[Thioacetamide co-treated with Galactosamine co-treated with Lipopolysaccharides] results in increased expression of IL6 protein] (PMID 36414212)
- the compound inhibits the reaction [Thioacetamide results in increased expression of MAP3K5 protein] (PMID 35961375)
- the compound inhibits the reaction [Thioacetamide results in increased expression of MAPK8 protein] (PMID 35961375)
- the compound inhibits the reaction [[Thioacetamide co-treated with Galactosamine co-treated with Lipopolysaccharides] results in decreased expression of MAZ mRNA] (PMID 36414212)
- the compound inhibits the reaction [[Thioacetamide co-treated with Galactosamine co-treated with Lipopolysaccharides] results in decreased expression of MAZ protein] (PMID 36414212)
- the compound inhibits the reaction [[Thioacetamide co-treated with Galactosamine co-treated with Lipopolysaccharides] results in increased expression of MIR34C mRNA] (PMID 36414212)
- the compound inhibits the reaction [Methamphetamine results in increased expression of MYD88 protein] (PMID 30450033)
- the compound promotes the reaction [Methamphetamine results in increased expression of NFE2L2 mRNA] (PMID 30450033)
- the compound inhibits the reaction [Thioacetamide results in increased expression of NFKB1 protein] (PMID 35961375)
- the compound inhibits the reaction [[Thioacetamide co-treated with Galactosamine co-treated with Lipopolysaccharides] results in decreased expression of OCLN mRNA] (PMID 36414212)
- the compound inhibits the reaction [[Thioacetamide co-treated with Galactosamine co-treated with Lipopolysaccharides] results in decreased expression of OCLN protein] (PMID 36414212)
- the compound inhibits the reaction [Methamphetamine results in increased expression of PARP1 protein modified form] (PMID 30450033)
- the compound inhibits the reaction [Thioacetamide results in decreased phosphorylation of PIK3R1 protein] (PMID 35961375)
- the compound inhibits the reaction [Methamphetamine results in increased expression of RELA protein] (PMID 30450033)
- the compound promotes the reaction [Methamphetamine results in increased expression of SQSTM1 mRNA] (PMID 30450033)
- the compound inhibits the reaction [[Thioacetamide co-treated with Galactosamine co-treated with Lipopolysaccharides] results in decreased expression of TJP1 mRNA] (PMID 36414212)
- the compound inhibits the reaction [[Thioacetamide co-treated with Galactosamine co-treated with Lipopolysaccharides] results in decreased expression of TJP1 protein] (PMID 36414212)
- the compound inhibits the reaction [Methamphetamine results in increased expression of TLR4 protein] (PMID 30450033)
- the compound inhibits the reaction [Methamphetamine results in increased expression of TNF protein] (PMID 30450033)
- the compound inhibits the reaction [Thioacetamide results in increased expression of TNF protein] (PMID 35961375)
- the compound inhibits the reaction [Methamphetamine results in increased expression of TRAF6 protein] (PMID 30450033)

Effects on cell and tissue processes:
- the compound inhibits the reaction [Thioacetamide results in decreased activation of protein kinase B activity], in Brain (PMID 35961375)
- the compound inhibits the reaction [Thioacetamide results in decreased ammonium homeostasis], in Serum (PMID 35961375)
- the compound inhibits the reaction [[Thioacetamide results in decreased ammonium homeostasis] which results in increased abundance of Ammonium Compounds], in Serum (PMID 35961375)
- the compound inhibits the reaction [[Thioacetamide co-treated with Galactosamine co-treated with Lipopolysaccharides] results in increased cell population proliferation], in Liver (PMID 36414212)
- the compound inhibits the reaction [[Thioacetamide co-treated with Galactosamine co-treated with Lipopolysaccharides] results in increased collagen fibril organization], in Liver (PMID 36414212)
- the compound inhibits the reaction [Thioacetamide results in increased glutathione metabolic process], in Brain (PMID 35961375)
- the compound inhibits the reaction [Thioacetamide results in increased glutathione metabolic process], in Liver (PMID 35961375)
- the compound inhibits the reaction [[Thioacetamide results in increased glutathione metabolic process] which results in decreased abundance of Glutathione], in Brain (PMID 35961375)
- the compound inhibits the reaction [[Thioacetamide results in increased glutathione metabolic process] which results in decreased abundance of Glutathione], in Liver (PMID 35961375)
- the compound inhibits the reaction [[[Thioacetamide co-treated with Galactosamine co-treated with Lipopolysaccharides] affects histamine metabolic process] which results in increased abundance of Histamine], in Serum (PMID 36414212)
- the compound inhibits the reaction [[Thioacetamide co-treated with Galactosamine co-treated with Lipopolysaccharides] results in increased leukocyte migration involved in inflammatory response], in Colon (PMID 36414212)
- the compound inhibits the reaction [[Thioacetamide co-treated with Galactosamine co-treated with Lipopolysaccharides] results in increased leukocyte migration involved in inflammatory response], in Liver (PMID 36414212)
- the compound inhibits the reaction [Methamphetamine results in increased lipid oxidation], in Corpus Striatum (PMID 30450033)
- the compound inhibits the reaction [[Methamphetamine results in increased lipid oxidation] which results in increased abundance of Malondialdehyde], in Corpus Striatum (PMID 30450033)
- the compound inhibits the reaction [Thioacetamide results in increased lipid oxidation], in Brain (PMID 35961375)
- the compound inhibits the reaction [Thioacetamide results in increased lipid oxidation], in Liver (PMID 35961375)
- the compound inhibits the reaction [[Thioacetamide results in increased lipid oxidation] which results in increased abundance of Malondialdehyde], in Brain (PMID 35961375)
- the compound inhibits the reaction [[Thioacetamide results in increased lipid oxidation] which results in increased abundance of Malondialdehyde], in Liver (PMID 35961375)
- the compound inhibits the reaction [[Thioacetamide co-treated with Galactosamine co-treated with Lipopolysaccharides] results in increased mast cell degranulation], in Colon (PMID 36414212)
- the compound inhibits the reaction [[Thioacetamide co-treated with Galactosamine co-treated with Lipopolysaccharides] results in decreased mitochondrion organization], in Liver, Mitochondria (PMID 36414212)
- the compound inhibits the reaction [[Thioacetamide co-treated with Galactosamine co-treated with Lipopolysaccharides] results in increased necrotic cell death], in Liver (PMID 36414212)
- the compound inhibits the reaction [Thioacetamide results in increased negative regulation of superoxide dismutase activity], in Brain (PMID 35961375)
- the compound inhibits the reaction [Thioacetamide results in increased negative regulation of superoxide dismutase activity], in Liver (PMID 35961375)
- the compound inhibits the reaction [Thioacetamide results in increased positive regulation of nitric oxide biosynthetic process], in Serum (PMID 35961375)
- the compound inhibits the reaction [Thioacetamide results in increased positive regulation of oxidative stress-induced neuron death], in Brain (PMID 35961375)
- the compound inhibits the reaction [Methamphetamine results in increased positive regulation of reactive oxygen species biosynthetic process], in Corpus Striatum (PMID 30450033)
- the compound inhibits the reaction [[Thioacetamide co-treated with Galactosamine co-treated with Lipopolysaccharides] results in increased tight junction disassembly], in Colon (PMID 36414212)

Compound: Lactulose (MeSH D007792)
